Inhibition of lung surfactant function leads to Alveolar collapse
Key event relationship 1969, AOP-Wiki
Upstream event: Inhibition of lung surfactant function
Downstream event: Alveolar collapse

Taxa (evidence): human (moderate), mouse (high), rat (moderate)
Life stages: All life stages (high)
Sex: Mixed (high)

Part of:
- Lung surfactant function inhibition leading to decreased lung function (AOP 302)